Agl (MGI:MGI:1924809)
GO-CAM causal activity model. Organism: Mus musculus.

Annotated activities:
- Agl has amylo-alpha-1,6-glucosidase activity; occurs in skeletal muscle tissue [PMID 11785984]
- Agl acts causally upstream of or within glycogen metabolic process [PMID 11785984]
- Agl has polysaccharide binding [PMID 17908927]
- Agl has polyubiquitin modification-dependent protein binding [PMID 17908927]
- Agl has protein binding; input Prkab1; occurs in skeletal musculature [PMID 15886229]
- Agl has protein binding; input Nhlrc1 [PMID 17908927]
Other statements:
- Agl (located in cytoplasm) [PMID 17908927]
- Agl (located in inclusion body) [PMID 17908927]
- Agl (located in nucleus) [PMID 17908927]